Reaction: Glutamylcysteine-phenylglyoxal hemithioacetal <-> S-Mandelylglutamylcysteine (SABIO-RK)

Glycine max: lactoylglutathione lyase (EC 4.4.1.5).
  - Glutamylcysteine-phenylglyoxal hemithioacetal => S-Mandelylglutamylcysteine; recombinant; pH 7.5, 30 °C; Vmax 8.364e-08 ± 1.981e-08 katal, Km(Glutamylcysteine-phenylglyoxal hemithioacetal) 0.0002448 ± 8.558e-05 M, concentration(Glutamylcysteine-phenylglyoxal hemithioacetal) 1.4e-05 to 0.000138 M, concentration(unknown compound) 0.0005625 mg/ml